Kinetic measurements of one enzymatic reaction
Homo sapiens: ABC-type heme transporter (EC 7.6.2.5), ABCB6 (Q9NP58). Source: Cryo-electron microscopy structure of human ABCB6 transporter (PMID 33007128).
  - forward direction

Reaction: ABCB6 + Chlorophyllin <-> Enzyme-ligand complex (SABIO-RK)